MNXR165952: glycogen(starch) synthase

Reaction: [(1->4)-alpha-D-glucosyl](n) (MNXM1088979) + UDP-alpha-D-glucose (MNXM1364019) = [(1->4)-alpha-D-glucosyl](n+1) (MNXM1088981) + UDP (MNXM1102128)
Not balanced or not checked.
Compounds:
- [(1->4)-alpha-D-glucosyl](n) (MNXM1088979; rheaP:9584)
- UDP-alpha-D-glucose (MNXM1364019; chebi:58885), C15H22N2O17P2, charge -2, SMILES O=C1C=CN([C@@H]2O[C@H](COP(=O)([O-])OP(=O)([O-])O[C@H]3O[C@H](CO)[C@@H](O)[C@H](O)[C@H]3O)[C@@H](O)[C@H]2O)C(=O)N1
- [(1->4)-alpha-D-glucosyl](n+1) (MNXM1088981; rheaP:9587)
- UDP (MNXM1102128; chebi:58223), C9H11N2O12P2, charge -3, SMILES O=C1C=CN([C@@H]2O[C@H](COP(=O)([O-])OP(=O)([O-])[O-])[C@@H](O)[C@H]2O)C(=O)N1
EC numbers: 2.4.1.11 (glycogen(starch) synthase)

The same reaction in each source database:
- Rhea 18549: [(1->4)-alpha-D-glucosyl](n) + UDP-alpha-D-glucose = [(1->4)-alpha-D-glucosyl](n+1) + UDP + H(+)
